MNXR196616: aromatic aldoxime N-monooxygenase

Reaction: 1-aci-nitro-2-(1H-indol-3-yl)ethane (MNXM1107463) + glutathione (MNXM490899) = (E)-1-(glutathione-S-yl)-2-(1H-indol-3-yl)acetohydroximate (MNXM1365502) + H2O (WATER)
Mass and charge balanced.
Compounds:
- 1-aci-nitro-2-(1H-indol-3-yl)ethane (MNXM1107463; chebi:136445), C10H10N2O2, charge 0, SMILES [O-][N+](O)=CCC1=CNC2=C1C=CC=C2
- glutathione (MNXM490899; chebi:57925), C10H16N3O6S, charge -1, SMILES [NH3+][C@@H](CCC(=O)N[C@@H](CS)C(=O)NCC(=O)[O-])C(=O)[O-]
- (E)-1-(glutathione-S-yl)-2-(1H-indol-3-yl)acetohydroximate (MNXM1365502; chebi:136444), C20H24N5O7S, charge -1, SMILES [NH3+][C@@H](CCC(=O)N[C@@H](CS/C(CC1=CNC2=C1C=CC=C2)=N/O)C(=O)NCC(=O)[O-])C(=O)[O-]
- H2O (WATER; mnx:WATER), H2O, charge 0, SMILES [H]O[H]
EC numbers: 1.14.14.45 (aromatic aldoxime N-monooxygenase)

The same reaction in each source database:
- KEGG R11736: Indole-3-acetaldoxime N-oxide + Glutathione <=> S-[(E)-N-Hydroxy(indol-3-yl)acetimidoyl]-L-glutathione + H2O
- Rhea 52188: 1-aci-nitro-2-(1H-indol-3-yl)ethane + glutathione = (E)-1-(glutathione-S-yl)-2-(1H-indol-3-yl)acetohydroximate + H2O
